Reaction: H2O + UDPglucose <-> UDP + Glucose (SABIO-RK)

Clostridium difficile: Hexosyltransferases (EC 2.4.1), tcdB (P18177). Source: Universal phosphatase-coupled glycosyltransferase assay (PMID 21081508).
  UDPglucose + H2O => UDP + Glucose; cofactor K+; rate law Michaelis-Menten; recombinant; 37 °C; concentration(K+) 0.15 M, kcat 0.1622 s^-1, Vmax 2.533e-06 ± 1e-07 mol s^-1 g^-1, kcat/Km(UDPglucose) 8100 M^-1 s^-1, concentration(UDPglucose) 0 to 0.0005 M, Km(UDPglucose) 2.09e-05 ± 3.3e-06 M
Homo sapiens: Hexosyltransferases (EC 2.4.1), POGLUT1 (Q8NBL1). Source: Universal phosphatase-coupled glycosyltransferase assay (PMID 21081508).
  H2O + UDPglucose => Glucose + UDP; rate law Michaelis-Menten; recombinant; 37 °C; concentration(UDPglucose) 0 to 0.001 M, Vmax 1.267e-07 ± 4.667e-09 mol s^-1 g^-1, kcat 0.007683 s^-1, kcat/Km(UDPglucose) 106.7 M^-1 s^-1, Km(UDPglucose) 7.2e-05 ± 9.5e-06 M